# Methylene blue Drug Metabolism (SMP0130635, PW132303)

Organism: Homo sapiens
Category: Metabolite Pathway / Metabolic

## Summary
Methylene blue is a drug that is not metabolized by the human body as determined by current research and biotransformer analysis. Methylene blue passes through the liver and is then excreted from the body mainly through the kidney.

## Proteins
Solute carrier organic anion transporter family member 1B1 (SLCO1B1, Q9Y6L6)

## Compounds and other labels in the diagram
Liver

## References
PMID 29126136, PMID 10358072, PMID 10601278, PMID 10644574